# Clofezone (JAN/INN)
KEGG drug D07263
Also called: Clofezone dihydrate

Properties:
- Formula: C19H20N2O2. C14H21ClN2O2. 2H2O
- Exact mass: 628.3028
- Mol weight: 629.18
- Component: Clofexamide, Phenylbutazone

Efficacy:
- Analgesic, Anti-inflammatory

Class:
- Anti-inflammatory
- DG01504  Nonsteroidal anti-inflammatory drug (NSAID)
- DG01947  Anti-inflammatory drug, pyrazolone
- DG01949  Anti-inflammatory drug, phenylbutazone

Classification:
- Anatomical Therapeutic Chemical (ATC) classification > M MUSCULO-SKELETAL SYSTEM > M01 ANTIINFLAMMATORY AND ANTIRHEUMATIC PRODUCTS > M01A ANTIINFLAMMATORY AND ANTIRHEUMATIC PRODUCTS, NON-STEROIDS > M01AA Butylpyrazolidines > M01AA05 Clofezone
- Anatomical Therapeutic Chemical (ATC) classification > M MUSCULO-SKELETAL SYSTEM > M02 TOPICAL PRODUCTS FOR JOINT AND MUSCULAR PAIN > M02A TOPICAL PRODUCTS FOR JOINT AND MUSCULAR PAIN > M02AA Antiinflammatory preparations, non-steroids for topical use > M02AA03 Clofezone
- Drug groups > Anti-inflammatory > DG01504  Nonsteroidal anti-inflammatory drug (NSAID) > DG01947  Anti-inflammatory drug, pyrazolone > DG01949  Anti-inflammatory drug, phenylbutazone

Comment:
- Equimolar combination of Clofexamide and Phenylbutazone.
- ATC code: M01AA05 M02AA03

Cross-references:
- CAS: 60104-29-2
- PubChem: 51091601
- LigandBox: D07263
